CellML model, repository MinglangYin/DIMON: Alternans and spiral breakup in a human ventricular tissue model

Publication: PMID 16565318

This is the ENDOCARDIAL CELL VARIANT of the model. This model was created by Penny Noble of Oxford University and is known to read in COR and PCEnv. A stimulus protocol has been added that allows the model to simulate multiple action potentials at 1Hz.
In their 2006 paper "Alternans and spiral breakup in a human ventricular tissue model," ten Tusscher et al. improve the detail of their 2004 model in order to investigate the conditions for electrical instability in human ventricular tissue by simulation. In particular, the so-called 'resitution hypothesis' of ventricular fibrillation, which states that if the action potential duration (APD) restitution curve has a maximum slope steeper than 1, it will lead to APD alternans. Because of the substantial limitations of using traditional experimental electrophysiological techniques to investigate these phenomena, mathematical modelling is a useful technique for such studies. The 2006 model is based on earlier ten Tusscher models, and incorporates recent experimental restitution data, an improved description of intracellular calcium dynamics - including subspace calcium dynamics which control L-type calcium current and calcium-induced calcium release (CICR,) by means of modelling CICR with a four-state Markov model for the ryanodine receptor - and incorporation of both fast and slow voltage-gated inactivation of the L-type calcium current.
ABSTRACT:
Ventricular fibrillation (VF) is one of the main causes of death in the Western world. According to one hypothesis, the chaotic excitation dynamics during VF are the result of dynamical instabilities in action potential duration (APD) the occurrence of which requires that the slope of the APD restitution curve exceeds 1. Other factors such as electrotonic coupling and cardiac memory also determine whether these instabilities can develop. In this paper we study the conditions for alternans and spiral breakup in human cardiac tissue. Therefore, we develop a new version of our human ventricular cell model, which is based on recent experimental measurements of human APD restitution and includes a more extensive description of intracellular calcium dynamics. We apply this model to study the conditions for electrical instability in single cells, for reentrant waves in a ring of cells, and for reentry in two-dimensional sheets of ventricular tissue. We show that an important determinant for the onset of instability is the recovery dynamics of the fast sodium current. Slower sodium current recovery leads to longer periods of spiral wave rotation and more gradual conduction velocity restitution, both of which suppress restitution-mediated instability. As a result, maximum restitution slopes considerably exceeding 1 (up to 1.5) may be necessary for electrical instability to occur. Although slopes necessary for the onset of instabilities found in our study exceed 1, they are within the range of experimentally measured slopes. Therefore, we conclude that steep APD restitution-mediated instability is a potential mechanism for VF in the human heart.
The complete original paper reference is cited below:
Alternans and spiral breakup in a human ventricular tissue model, K.H.W.J. ten Tusscher, A.V. Panfilov, Sep 2006, American Journal of Physiology, Heart and Circulatory Physiology , 291 3, H1088-1100. (Full text (HTML) and PDF versions of the article are available to subscribers on the American Journal of Physiology website.) PubMed ID: 16565318

Component membrane
  values: V = -86.709 millivolt, R = 8.314 joule per mole kelvin, T = 310 kelvin, F = 96.485 coulomb per millimole, Cm = 0.185 microF, V_c = 0.016404 micrometre3
  i_Stim = Istim
  d(V)/dtime = (-1) / 1 * (i_K1 + i_to + i_Kr + i_Ks + i_CaL + i_NaK + i_Na + i_b_Na + i_NaCa + i_b_Ca + i_p_K + i_p_Ca + i_Stim)
Component reversal_potentials
  values: P_kna = 0.03
  E_Na = R * T / F * ln(Na_o / Na_i)
  E_K = R * T / F * ln(K_o / K_i)
  E_Ks = R * T / F * ln((K_o + P_kna * Na_o) / (K_i + P_kna * Na_i))
  E_Ca = 0.5 * R * T / F * ln(Ca_o / Ca_i)
Component inward_rectifier_potassium_current
  values: g_K1 = 5.405 nanoS per picoF
  alpha_K1 = 0.1 / (1 + exp(0.06 * (V - E_K - 200)))
  beta_K1 = (3 * exp(0.0002 * (V - E_K + 100)) + exp(0.1 * (V - E_K - 10))) / (1 + exp((-0.5) * (V - E_K)))
  xK1_inf = alpha_K1 / (alpha_K1 + beta_K1)
  i_K1 = g_K1 * xK1_inf * sqrt(K_o / 5.4) * (V - E_K)
Component rapid_time_dependent_potassium_current
  values: g_Kr = 0.153 nanoS per picoF
  i_Kr = g_Kr * sqrt(K_o / 5.4) * Xr1 * Xr2 * (V - E_K)
Component rapid_time_dependent_potassium_current_Xr1_gate
  values: Xr1 = 0.00448
  xr1_inf = 1 / (1 + exp((-26 - V) / 7))
  alpha_xr1 = 450 / (1 + exp((-45 - V) / 10))
  beta_xr1 = 6 / (1 + exp((V + 30) / 11.5))
  tau_xr1 = 1 * alpha_xr1 * beta_xr1
  d(Xr1)/dtime = (xr1_inf - Xr1) / tau_xr1
Component rapid_time_dependent_potassium_current_Xr2_gate
  values: Xr2 = 0.476
  xr2_inf = 1 / (1 + exp((V + 88) / 24))
  alpha_xr2 = 3 / (1 + exp((-60 - V) / 20))
  beta_xr2 = 1.12 / (1 + exp((V - 60) / 20))
  tau_xr2 = 1 * alpha_xr2 * beta_xr2
  d(Xr2)/dtime = (xr2_inf - Xr2) / tau_xr2
Component slow_time_dependent_potassium_current
  values: g_Ks = 0.392 nanoS per picoF
  i_Ks = g_Ks * Xs^2 * (V - E_Ks)
Component slow_time_dependent_potassium_current_Xs_gate
  values: Xs = 0.0087
  xs_inf = 1 / (1 + exp((-5 - V) / 14))
  alpha_xs = 1400 / sqrt(1 + exp((5 - V) / 6))
  beta_xs = 1 / (1 + exp((V - 35) / 15))
  tau_xs = 1 * alpha_xs * beta_xs + 80
  d(Xs)/dtime = (xs_inf - Xs) / tau_xs
Component fast_sodium_current
  values: g_Na = 14.838 nanoS per picoF
  i_Na = g_Na * m^3 * h * j * (V - E_Na)
Component fast_sodium_current_m_gate
  values: m = 0.00155
  m_inf = 1 / (1 + exp((-56.86 - V) / 9.03))^2
  alpha_m = 1 / (1 + exp((-60 - V) / 5))
  beta_m = 0.1 / (1 + exp((V + 35) / 5)) + 0.1 / (1 + exp((V - 50) / 200))
  tau_m = 1 * alpha_m * beta_m
  d(m)/dtime = (m_inf - m) / tau_m
Component fast_sodium_current_h_gate
  values: h = 0.7573
  h_inf = 1 / (1 + exp((V + 71.55) / 7.43))^2
  alpha_h = {0.057 * exp((-(V + 80)) / 6.8) if V < -40; otherwise 0}
  beta_h = {2.7 * exp(0.079 * V) + 310000 * exp(0.3485 * V) if V < -40; otherwise 0.77 / (0.13 * (1 + exp((V + 10.66) / (-11.1))))}
  tau_h = 1 / (alpha_h + beta_h)
  d(h)/dtime = (h_inf - h) / tau_h
Component fast_sodium_current_j_gate
  values: j = 0.7225
  j_inf = 1 / (1 + exp((V + 71.55) / 7.43))^2
  alpha_j = {((-25428) * exp(0.2444 * V) - 6.948e-06 * exp((-0.04391) * V)) * (V + 37.78) / 1 / (1 + exp(0.311 * (V + 79.23))) if V < -40; otherwise 0}
  beta_j = {0.02424 * exp((-0.01052) * V) / (1 + exp((-0.1378) * (V + 40.14))) if V < -40; otherwise 0.6 * exp(0.057 * V) / (1 + exp((-0.1) * (V + 32)))}
  tau_j = 1 / (alpha_j + beta_j)
  d(j)/dtime = (j_inf - j) / tau_j
Component sodium_background_current
  values: g_bna = 0.00029 nanoS per picoF
  i_b_Na = g_bna * (V - E_Na)
Component L_type_Ca_current
  values: g_CaL = 3.98e-05 litre per farad second
  i_CaL = g_CaL * d * f * f2 * fCass * 4 * (V - 15) * F^2 / (R * T) * (0.25 * Ca_ss * exp(2 * (V - 15) * F / (R * T)) - Ca_o) / (exp(2 * (V - 15) * F / (R * T)) - 1)
Component L_type_Ca_current_d_gate
  values: d = 3.164e-05
  d_inf = 1 / (1 + exp((-8 - V) / 7.5))
  alpha_d = 1.4 / (1 + exp((-35 - V) / 13)) + 0.25
  beta_d = 1.4 / (1 + exp((V + 5) / 5))
  gamma_d = 1 / (1 + exp((50 - V) / 20))
  tau_d = 1 * alpha_d * beta_d + gamma_d
  d(d)/dtime = (d_inf - d) / tau_d
Component L_type_Ca_current_f_gate
  values: f = 0.8009
  f_inf = 1 / (1 + exp((V + 20) / 7))
  tau_f = 1102.5 * exp((-(V + 27)^2) / 225) + 200 / (1 + exp((13 - V) / 10)) + 180 / (1 + exp((V + 30) / 10)) + 20
  d(f)/dtime = (f_inf - f) / tau_f
Component L_type_Ca_current_f2_gate
  values: f2 = 0.9778
  f2_inf = 0.67 / (1 + exp((V + 35) / 7)) + 0.33
  tau_f2 = 562 * exp((-(V + 27)^2) / 240) + 31 / (1 + exp((25 - V) / 10)) + 80 / (1 + exp((V + 30) / 10))
  d(f2)/dtime = (f2_inf - f2) / tau_f2
Component L_type_Ca_current_fCass_gate
  values: fCass = 0.9953
  fCass_inf = 0.6 / (1 + (Ca_ss / 0.05)^2) + 0.4
  tau_fCass = 80 / (1 + (Ca_ss / 0.05)^2) + 2
  d(fCass)/dtime = (fCass_inf - fCass) / tau_fCass
Component calcium_background_current
  values: g_bca = 0.000592 nanoS per picoF
  i_b_Ca = g_bca * (V - E_Ca)
Component transient_outward_current
  values: g_to = 0.073 nanoS per picoF
  i_to = g_to * r * s * (V - E_K)
Component transient_outward_current_s_gate
  values: s = 0.3212
  s_inf = 1 / (1 + exp((V + 28) / 5))
  tau_s = 1000 * exp((-(V + 67)^2) / 1000) + 8
  d(s)/dtime = (s_inf - s) / tau_s
Component transient_outward_current_r_gate
  values: r = 2.235e-08
  r_inf = 1 / (1 + exp((20 - V) / 6))
  tau_r = 9.5 * exp((-(V + 40)^2) / 1800) + 0.8
  d(r)/dtime = (r_inf - r) / tau_r
Component sodium_potassium_pump_current
  values: P_NaK = 2.724 picoA per picoF, K_mk = 1 millimolar, K_mNa = 40 millimolar
  i_NaK = P_NaK * K_o / (K_o + K_mk) * Na_i / (Na_i + K_mNa) / (1 + 0.1245 * exp((-0.1) * V * F / (R * T)) + 0.0353 * exp((-V) * F / (R * T)))
Component sodium_calcium_exchanger_current
  values: K_NaCa = 1000 picoA per picoF, K_sat = 0.1, alpha = 2.5, gamma = 0.35, Km_Ca = 1.38 millimolar, Km_Nai = 87.5 millimolar
  i_NaCa = K_NaCa * (exp(gamma * V * F / (R * T)) * Na_i^3 * Ca_o - exp((gamma - 1) * V * F / (R * T)) * Na_o^3 * Ca_i * alpha) / ((Km_Nai^3 + Na_o^3) * (Km_Ca + Ca_o) * (1 + K_sat * exp((gamma - 1) * V * F / (R * T))))
Component calcium_pump_current
  values: g_pCa = 0.1238 picoA per picoF, K_pCa = 0.0005 millimolar
  i_p_Ca = g_pCa * Ca_i / (Ca_i + K_pCa)
Component potassium_pump_current
  values: g_pK = 0.0146 nanoS per picoF
  i_p_K = g_pK * (V - E_K) / (1 + exp((25 - V) / 5.98))
Component calcium_dynamics
  values: Ca_i = 0.00013 millimolar, Ca_o = 2 millimolar, Ca_SR = 3.715 millimolar, Ca_ss = 0.00036 millimolar, R_prime = 0.9068, k1_prime = 0.15 per millimolar2 per millisecond, k2_prime = 0.045 per millimolar per millisecond, k3 = 0.06 per millisecond, k4 = 0.005 per millisecond, EC = 1.5 millimolar, max_sr = 2.5, min_sr = 1, V_rel = 0.102 per millisecond, V_xfer = 0.0038 per millisecond, K_up = 0.00025 millimolar, V_leak = 0.00036 per millisecond, Vmax_up = 0.006375 millimolar per millisecond, Buf_c = 0.2 millimolar, K_buf_c = 0.001 millimolar, Buf_sr = 10 millimolar, K_buf_sr = 0.3 millimolar, Buf_ss = 0.4 millimolar, K_buf_ss = 0.00025 millimolar, V_sr = 0.001094 micrometre3, V_ss = 5.468e-05 micrometre3
  i_rel = V_rel * O * (Ca_SR - Ca_ss)
  i_up = Vmax_up / (1 + K_up^2 / Ca_i^2)
  i_leak = V_leak * (Ca_SR - Ca_i)
  i_xfer = V_xfer * (Ca_ss - Ca_i)
  O = k1 * Ca_ss^2 * R_prime / (k3 + k1 * Ca_ss^2)
  d(R_prime)/dtime = (-k2) * Ca_ss * R_prime + k4 * (1 - R_prime)
  k1 = k1_prime / kcasr
  k2 = k2_prime * kcasr
  kcasr = max_sr - (max_sr - min_sr) / (1 + (EC / Ca_SR)^2)
  Ca_i_bufc = 1 / (1 + Buf_c * K_buf_c / (Ca_i + K_buf_c)^2)
  Ca_sr_bufsr = 1 / (1 + Buf_sr * K_buf_sr / (Ca_SR + K_buf_sr)^2)
  Ca_ss_bufss = 1 / (1 + Buf_ss * K_buf_ss / (Ca_ss + K_buf_ss)^2)
  d(Ca_i)/dtime = Ca_i_bufc * ((i_leak - i_up) * V_sr / V_c + i_xfer - 1 * (i_b_Ca + i_p_Ca - 2 * i_NaCa) * Cm / (2 * 1 * V_c * F))
  d(Ca_SR)/dtime = Ca_sr_bufsr * (i_up - (i_rel + i_leak))
  d(Ca_ss)/dtime = Ca_ss_bufss * ((-1) * i_CaL * Cm / (2 * 1 * V_ss * F) + i_rel * V_sr / V_ss - i_xfer * V_c / V_ss)
Component sodium_dynamics
  values: Na_i = 10.355 millimolar, Na_o = 140 millimolar
  d(Na_i)/dtime = (-1) * (i_Na + i_b_Na + 3 * i_NaK + 3 * i_NaCa) / (1 * V_c * F) * Cm
Component potassium_dynamics
  values: K_i = 138.4 millimolar, K_o = 5.4 millimolar
  d(K_i)/dtime = (-1) * (i_K1 + i_to + i_Kr + i_Ks + i_p_K + i_Stim - 2 * i_NaK) / (1 * V_c * F) * Cm
Component stimulus_protocol
  values: IstimStart = 10 millisecond, IstimEnd = 50000 millisecond, IstimAmplitude = -52 picoA per picoF, IstimPeriod = 1000 millisecond, IstimPulseDuration = 1 millisecond
  Istim = {IstimAmplitude if time >= IstimStart and time <= IstimEnd and time - IstimStart - floor((time - IstimStart) / IstimPeriod) * IstimPeriod <= IstimPulseDuration; otherwise 0}